Curated chemical-gene interactions, Comparative Toxicogenomics Database
Organism: Oryctolagus cuniculus

The compound results in decreased activity of protein:
- CYP3A4 (PMID 16013069)

Interactions in context:
- [Cholesterol, Dietary co-treated with the compound] affects the activity of ACAT1 protein (PMID 11396955)
- the compound affects the reaction [IL1B protein affects the phosphorylation of ATF2 protein] (PMID 25632752)
- [the compound co-treated with Cholesterol, Dietary] affects the activity of CAT protein (PMID 11720089)
- [the compound co-treated with Cholesterol, Dietary] affects the expression of CAT mRNA (PMID 11720089)
- the compound affects the reaction [IL1B protein affects the expression of CAV1 protein] (PMID 25632752)
- [Cholesterol, Dietary co-treated with the compound] affects the expression of CCL2 mRNA (PMID 11396955)
- the compound inhibits the reaction [CYP3A4 protein affects the chemical synthesis of norverapamil] (PMID 16013069)
- the compound inhibits the reaction [CYP3A4 protein affects the metabolism of Verapamil] (PMID 16013069)
- the compound affects the reaction [IL1B protein affects the phosphorylation of TNF mRNA] (PMID 25632752)
- [Cholesterol, Dietary co-treated with the compound] affects the expression of VCAM1 mRNA (PMID 11396955)

Effects on cell and tissue processes:
- the compound results in increased cell population proliferation, in Chondrocytes, Cells, Cultured (PMID 25632752)
- [the compound co-treated with Cholesterol, Dietary] affects hydrogen peroxide biosynthetic process, in Liver, Mitochondria (PMID 11720089)
- [the compound co-treated with Cholesterol, Dietary] affects lipid catabolic process, in Liver (PMID 11720089)
- [Cholesterol, Dietary co-treated with the compound] results in increased superoxide dismutase activity, in Liver (PMID 11814474)
- [the compound co-treated with Cholesterol, Dietary] affects superoxide dismutase activity, in Liver (PMID 11720089)
- [the compound co-treated with Cholesterol, Dietary] affects vitamin E biosynthetic process, in Plasma (PMID 11720089)

Compound: naringin (MeSH C005274)
